N-benzoylphenylalanylphenylalinol acetate
Homo sapiens, Comparative Toxicogenomics Database, MeSH C011670

N-benzoylphenylalanylphenylalinol acetate binds to protein:
- PARP1 (PMID 24876881)

Effects on cell and tissue processes:
- N-benzoylphenylalanylphenylalinol acetate affects cellular metabolic process, in Retinal Pigment Epithelium, Cell Line (PMID 37561044)
- N-benzoylphenylalanylphenylalinol acetate affects the reaction [Prilocaine results in decreased cellular metabolic process], in Retinal Pigment Epithelium, Cell Line (PMID 37561044)
